# Anks3-Bicc1 complex

Organism: Mus musculus
Source: CORUM
Cell line: HEK 293T cells
Purification: coimmunoprecipitation
Reference: PMID 25671767

Subunits (2):
- Anks3 (ankyrin repeat and sterile alpha motif domain containing 3): Ankyrin repeat and SAM domain-containing protein 3
- Bicc1 (BicC family RNA binding protein 1): Protein bicaudal C homolog 1

Functions: kidney development; cilium
